Simplified diagram of the signaling assays measured
Influence of Chemokine N-Terminal Modification on Biased Agonism at the Chemokine Receptor CCR1. Julie Sanchez, et al. Int J Mol Sci. 2019 May;20(10):2417. PMC6566870, AF1

Simplified diagram of the signaling assays measured. Chemokine recognition induces conformational change(s) in the receptor. The ensemble of activated GPCR conformations is dependent on the agonist bound on the extracellular side and determines which intracellular effectors, such as G proteins or Arrestins, are preferentially recognized to induce further downstream signaling. Common GPCR signaling pathways include ERK1/2 phosphorylation through activation of the mitogen activated protein kinases (MAPK) pathway and Gαi-mediated cAMP inhibition following trimeric G protein dissociation. The specific pathway giving rise to ERK1/2 phosphorylation may vary depending on the cellular context. Here we used forskolin (Fsk) to directly stimulate cAMP production via activation of adenylyl cyclase (AC).
